mmu-miR-7b-5p
Mus musculus, miRTarBase

Content: experimentally tested microRNA to target interactions; genes are those of the organism named

Repressed targets with strong evidence (3):
- Klf4 (Kruppel-like transcription factor 4 (gut)): Luciferase reporter assay, qRT-PCR, Western blot; PMID 27535693
- Mecp2 (methyl CpG binding protein 2): ChIP, Luciferase reporter assay, qRT-PCR, Western blot (site AAGAAAGGAAAAUAU-UCUUCCAA, AGUCCAGAACCUUGUUCUUCCAA); Sequencing, ChIP, Luciferase reporter assay, qRT-PCR, Western blot; PMID 24039126, 19536157
- Fos (Fos proto-oncogene, AP-1 transcription factor subunit): Luciferase reporter assay, Microarray, Northern blot, qRT-PCR, Western blot, Western blot;Other (site AGAGGAGAAACACGTCTTCCC, TCTGACATTAACAGTTTTCCA); PMID 17028171

Weak evidence from HITS-CLIP, PMID 19536157 (2):
Nav2 Zfp26

Weak evidence from HITS-CLIP, PMID 21258322 (11):
- Trappc13 (trafficking protein particle complex 13)
- Moap1 (modulator of apoptosis 1)
- Clca3a2 (chloride channel accessory 3A2)
- Btn1a1 (butyrophilin, subfamily 1, member A1)
- Dcaf10 (DDB1 and CUL4 associated factor 10)
- Acmsd (amino carboxymuconate semialdehyde decarboxylase)
- Ddx27 (DEAD box helicase 27)
- Nipal4 (NIPA-like domain containing 4)
- Faim2 (Fas apoptotic inhibitory molecule 2)
- Mtfmt (mitochondrial methionyl-tRNA formyltransferase)
- Gmeb1 (glucocorticoid modulatory element binding protein 1)

Weak evidence from HITS-CLIP, PMID 23142080 (1):
Magt1

Weak evidence from HITS-CLIP, PMID 23597149 (4):
- Cry2 (cryptochrome circadian regulator 2)
- Gla (galactosidase, alpha)
- Polr2l (polymerase (RNA) II (DNA directed) polypeptide L)
- Stxbp2 (syntaxin binding protein 2)

Weak evidence from HITS-CLIP, PMID 25083871 (10):
- Evi2b (ecotropic viral integration site 2b)
- Milr1 (mast cell immunoglobulin like receptor 1)
- Sike1 (suppressor of IKBKE 1)
- Cpm (carboxypeptidase M)
- Mbp (myelin basic protein)
- Creb1 (cAMP responsive element binding protein 1)
- Fat3 (FAT atypical cadherin 3)
- Nup133 (nucleoporin 133)
- Hdac7 (histone deacetylase 7)
- Acsm2 (acyl-CoA synthetase medium-chain family member 2)
